Synthesis of 1-oxa-2-silacyclopentanes and -pentenes
Anion Relay Chemistry: Access to the Type II ARC Reaction Manifold through a Fundamentally Different Reaction Pathway Exploiting 1-Oxa-2-silacyclopentanes and Related Congeners. Amos B. Smith, et al. Angew Chem Int Ed Engl. ;50(38):8904-8907. PMC3178891, S3

Synthesis of 1-oxa-2-silacyclopentanes and -pentenes. TsOH=p-toluenesulfonic acid.
